Regulon: CtsR regulon
Species: Oenococcus oeni PSU-1
Database: RegPrecise 3
Biological process: Heat shock response
Effector: Heat shock
Regulator family: CtsR
Regulator locus tag: OEOE_0513
Regulog: CtsR - Lactobacillaceae
Regulator type: Transcription factor
Regulation mode: repressor
Size: 10 genes in 6 operons
Method: comparative genomics reconstruction; positions are relative to the first gene's start codon

Regulated operons:
- grpE-dnaK-dnaJ. Site: AAATGTTTGACCAATCTTGACTAT at -71 (score 6.5). Genes: grpE (OEOE_1310): Heat shock protein GrpE; dnaK (OEOE_1309): Chaperone protein DnaK; dnaJ (OEOE_1308): Chaperone protein DnaJ.
- ctsR-clpC. Site: TTAGTCAGGAATGGTCAAATTATG at -21 (score -0.9). Genes: ctsR (OEOE_0513): Stress and heat shock response transcriptional regulator CtsR, CtsR family; clpC (OEOE_0514): ATP-dependent Clp protease ATP-binding subunit ClpC.
- clpE. Site: AAGGTCAATAAAGGTCAAACATTG at -27 (score -1.3). Genes: clpE (OEOE_0640): ATP-dependent Clp protease, ATP-binding subunit ClpE.
- hsp. Site: TTTTATTTGACCTTTCTTGACTTT at -96 (score 6.5). Genes: hsp (OEOE_0289): Small heat shock protein.
- clpP. Site: AAAAGTTTGACCTTTCTTGACCAT at -63 (score 6.7). Genes: clpP (OEOE_0570): ATP-dependent Clp protease proteolytic subunit (EC 3.4.21.92).
- groS-groL. Site: AAAAGTTTGACCTTTTTTGACCAA at -72 (score 6.7). Genes: groS (OEOE_1397): Heat shock protein 60 family co-chaperone GroES; groL (OEOE_1396): Heat shock protein 60 family chaperone GroEL.
